Curated chemical-gene interactions, Comparative Toxicogenomics Database
Organism: Homo sapiens

The compound results in decreased expression of mRNA:
- AR, KLK3 (PMID 12032296)
- FGF1, FGF2 (PMID 15878867)
- CCNE1 (PMID 12504091)
- FGFR1 (PMID 15144885)

The compound results in decreased expression of protein:
- CCND1, CCND3, CCNE1, CDK2 (PMID 12504091)
- AR, KLK3 (PMID 12032296)

The compound results in decreased activity of protein:
- ABCC1 (PMID 15617835)
- AR (PMID 12032296)
- EGR1 (PMID 15878867)
- GSTO1 (PMID 16781109)

The compound results in increased expression of protein:
- E2F1 (PMID 15883045)

The compound results in decreased phosphorylation of protein:
- RB1 (PMID 12504091)

The compound results in increased activity of protein:
- TP53 (PMID 15883045)

The compound results in increased expression of mRNA:
- VDR (PMID 12032296)

Interactions in context:
- the compound inhibits the reaction [ABCC1 protein affects the export of Etoposide] (PMID 15617835)
- [the compound results in decreased expression of AR protein] which results in decreased expression of KLK3 protein (PMID 12032296)
- BAX protein results in increased susceptibility to the compound (PMID 16001965)
- BCL2 protein results in decreased susceptibility to the compound (PMID 16001965)
- BCL2L1 protein results in decreased susceptibility to the compound (PMID 16001965)
- the compound results in decreased expression of and results in decreased activity of CDK4 protein (PMID 12504091)
- [Ascorbic Acid co-treated with neohesperidin co-treated with pycnogenols co-treated with the compound co-treated with Hyaluronic Acid] inhibits the reaction [[Air Pollutants results in increased abundance of Vehicle Emissions] which results in increased expression of CXCL8 mRNA] (PMID 35150043)
- [Ascorbic Acid co-treated with neohesperidin co-treated with pycnogenols co-treated with the compound co-treated with Hyaluronic Acid] inhibits the reaction [[Air Pollutants results in increased abundance of Vehicle Emissions] which results in increased expression of IL1A mRNA] (PMID 35150043)
- [Ascorbic Acid co-treated with neohesperidin co-treated with pycnogenols co-treated with the compound co-treated with Hyaluronic Acid] inhibits the reaction [[Air Pollutants results in increased abundance of Vehicle Emissions] which results in increased expression of IL6 mRNA] (PMID 35150043)
- the compound inhibits the reaction [Dihydrotestosterone results in increased expression of KLK3 mRNA] (PMID 12032296)
- the compound inhibits the reaction [Dihydrotestosterone results in increased expression of KLK3 protein] (PMID 12032296)
- MCL1 protein results in decreased susceptibility to the compound (PMID 16001965)
- [Ascorbic Acid co-treated with neohesperidin co-treated with pycnogenols co-treated with the compound co-treated with Hyaluronic Acid] inhibits the reaction [[Air Pollutants results in increased abundance of Vehicle Emissions] which results in increased expression of TNF mRNA] (PMID 35150043)

Effects on cell and tissue processes:
- [Ascorbic Acid co-treated with neohesperidin co-treated with pycnogenols co-treated with the compound co-treated with Hyaluronic Acid] inhibits the reaction [[Air Pollutants results in increased abundance of Vehicle Emissions] which results in increased pigment accumulation in tissues], in Skin, Cells, Cultured (PMID 35150043)
- [Ascorbic Acid co-treated with neohesperidin co-treated with pycnogenols co-treated with the compound co-treated with Hyaluronic Acid] results in decreased pigment accumulation in tissues, in Skin (PMID 35150043)

Compound: Tocopherols (MeSH D024505)
